Acrolein
Xenopus tropicalis, Comparative Toxicogenomics Database, MeSH D000171

Acrolein results in increased activity of protein:
- TRPA1 (PMID 22791718)
